Compound: TCE epoxide
KEGG compound C11148
Also called: Trichloroethylene epoxide; Trichloroepoxyethane

[Properties]
* Formula: C2HCl3O
* Exact mass: 145.9093
* Mol weight: 147.38

[Reactions]
* Trichloroethene + NADPH + Oxygen + H+ <=> TCE epoxide + NADP+ + H2O (R07098, EC 1.14.13.25, 1.14.14.1)
* TCE epoxide <=> Dichloroacetyl chloride (R07102)
* Trichloroethene + NADH + H+ + Oxygen <=> TCE epoxide + NAD+ + H2O (R09141, EC 1.14.13.25, 1.14.13.-)
* TCE epoxide <=> CO (R09142)
* TCE epoxide <=> Dichloroacetate (R09143)
* TCE epoxide <=> Glyoxylate (R09144)
* TCE epoxide <=> Formate (R09145)
* Trichloroethene <=> TCE epoxide (R09147, EC 1.14.-.-)

[Pathways]
* Chloroalkane and chloroalkene degradation (map00625)
* Metabolism of xenobiotics by cytochrome P450 (map00980)
* Microbial metabolism in diverse environments (map01120)

[Cross-references]
* CAS: 16967-79-6
* PubChem: 13330
* ChEBI: 28888
* NIKKAJI: J974.086D
